EC 1.14.14.3: bacterial luciferase (BRENDA) (part 3 of 5)
Reaction: a long-chain aldehyde + FMNH2 + O2 = a long-chain fatty acid + FMN + H2O + hnu
Storage in Vibrio harveyi: -20°C, 50 mM potassium phosphate buffer, pH 7.0, protein concentration 1 mg/ml , -20°C, 0.1 M phosphate buffer, pH 7, 0.1 mM dithiothreitol, 1 mM EDTA [Curry 1990]; -80°C, 0.5 mM dithiothreitol [Fried 1984]; 0-4°C, immobilized enzyme, 0.1 mM dithiothreitol, 20% loss of activity in 3 days [Wienhausen 1982]; -20°C, phosphate buffer [Baumstark 1979]
Crystal structure in Vibrio harveyi: structure is determined in absence of substrate at low-salt concentrations [Fisher 1996]; bacterial luciferase/FMN complex, by the hanging drop method, at 2.3 A resolution. Crystals of recombinant luciferase are grown at room temperature prior to soaking with millimolar concentrations of FMN. Belongs to space group P212121. The isoalloxazine ring is coordinated by an unusual cis-Ala-Ala peptide bond. The reactive sulfhydryl group of Cys106 projects toward position C-4a, the site of flavin oxygenation. Mobile loop that is crystallographically disordered, appears to be a boundary between solvent and the active center. Within this portion of the protein, there is a single contact between Phe272 of the R subunit and Tyr151 of the beta subunit [Campbell 2009b]; comparison of the conformational transitions of luciferases from Vibrio harveyi and Photobacterium leiognathi during equilibrium unfolding with urea. Vibrio harveyi luciferase in its native state demonstrates a higher fluorescence intensity per one protein molecule, but a shorter fluorescence lifetime, than Photobacterium leiognathi luciferase. During the first stage of denaturation (at more than 2 M of urea), for V. harveyi luciferase, the fluorescence lifetimes tau1 and tau2 show an increase, while for the P. leiognathi enzyme, the lifetime components decrease. This stage includes the unfolding of the C-terminal domain of the luciferase alpha-subunit. Subunit dissociation does not influence the optical characteristics of either of the luciferases. The unfolding of the subunits occurs in the same way for the two proteins [Nemtseva 2021]
Cloning in Vibrio harveyi: expression of fused luxA and luxB genes in Saccharomyces cerevisiae, Bacillus subtilis, plant cells, plasmid expression vector and in Escherichia coli [Kirchner 1989, Peabody 1989, Karp 1989, Koncz 1987, Gupta 1985, Baldwin 1984]; expression of luxA gene in Escherichia coli [Noland 1999]; expression of seperated luxA and luxB gene in Escherichia coli JM109 [Choi 1995, Sinclair 1993]; coexpression of luciferase and cytochrome P-450 [Shanker 1996]; expression in Pseudomonas putida [Shanker 1996]; overexpression of mutant in XL1 blue MRF' cell line [Sparks 2001]; gene luxAB, functional coexpression in Saccharomyces cerevisiae with NADPH-specific FMN reductase FRP from Vibrio harveyi, subcloning in Escherichia coli [Szittner 2003]; gene luxA, expression of wild-type and mutant enzymes in Escherichia coli strain JM109 [Low 2002]; expression of wild-type and mutant enzymes in Escherichia coli [Inlow 2002]; expression of wild-type and mutant C106A enzymes in Escherichia coli strain JM101 [Lei 2004]; gene luxAB, expression of wild-type and mutant enzymes in Escherichia coli strain BL21 [Lin 2004]; expression of the enzyme in Mycobacterium tuberculosis under control of the inducible/repressible promotor of the alanine dehydrogenase from Mycobacterium tuberculosis strain H37Rv, usage of a mycobacterial-Escherichia coli shuttle vector [Roberts 2005]; expression in Escherichia coli strain JM101 [Li 2006]; overexpression of wild-type and mutant enzymes in Escherichia coli strain JM101 [Li 2005a]; expressed in Escherichia coli from pJHD500, ligated into a pET21b vector. Luciferase subcloned from pZCH2 into a pASKIBA-3c vector with the restriction sites XbaI and XhoI. The resulting luciferase containing a strep-II tag on the C terminus of the beta-subunit (pZCB4) expressed [Campbell 2009a]; amplified from the pJHD500 plasmid and ligated into a pET21b vector, expressed from pZCH2 in an Escherichia coli BL21 (lambdaDE3) cell line after growth to an OD600 of 0.5 [Campbell 2009b]; ligated into pET21-b vector, expressed from pZCH2 in Escherichia coli BL21 (lambdaDE3) cell line [Campbell 2009c]; luxCDABE operon, genetic organization, overview [Waidmann 2011]; the bacterial luciferase lux gene cassette consists of five genes, luxCDABE. The lux operon is re-synthesized through a process of multibicistronic, codon-optimization to demonstrate self-directed bioluminescence emission in a mammalian HEK-293 cell line in vitro and in vivo, overview. To overcome the limitations by FMNH2 supply, co-expression of a constitutively expressed flavin reductase gene frp from Vibrio harveyi is performed leading to a 151fold increased increase in bioluminescence in cells expressing mammalian codon-optimized luxCDE and frp genes [Close 2010]
Cloning in Vibrio harveyi: expressed in Escherichia coli JM109 (native enzyme) and BL21(DE3) cells (luciferase-mOrange fusion enzyme) [Ke 2011]; expressed in Escherichia coli BL21(DE3) cells [Kim 2013]; expression in Escherichia coli [Jiang 2016]
Purification in Vibrio harveyi: affinity methods [Baldwin 1986]; preparation of subunits [Tu 1978a]; preparation of enzyme with modified subunits [Meighen.E.A. 1978]; recombinant wild-type and mutant enzymes from Escherichia coli strain JM109 to over 85% homogeneity [Low 2002]; recombinant wild-type and mutant C106A enzymes from Escherichia coli strain JM101 to over 95% purity [Lei 2004]; recombinant wild-type and mutant enzymes from Escherichia coli strain BL21 [Lin 2004]; recombinant enzyme from Escherichia coli strain JM101 to over 95% purity [Li 2006]; recombinant wild-type and mutant enzymes from Escherichia coli strain JM101 to homogeneity [Li 2005a]; nickel affinity column [Campbell 2009a]; on a nickel affinity column, to more than 90% purity [Campbell 2009b]; on nickel affinity column, to more than 90% purity [Campbell 2009c]; DEAE-Sepharose column chromatography, Superdex 200 gel filtration, and Mono Q column chromatography [Ke 2011]
Renaturation in Vibrio harveyi: in the presence of the DnaKJE chaperone system thermally inactivated monomeric bacterial luciferase refolds. Monomeric bacterial luciferase thermally inactivated in the presence of ATPindependent trigger factor is not able to refold [Melkina 2014]
Application in Vibrio harveyi: analysis (enzyme can be used to monitor changes in gene expression as a reporter system in slow-growing mycobacteria, i.e. Mycobacterium tuberculosis strain H37Ra, determination of recombinant enzyme decay rate) [Roberts 2005]; molecular biology (enzyme can be used to monitor changes in gene expression as a reporter system in slow-growing mycobacteria, i.e. Mycobacterium tuberculosis strain H37Ra, determination of recombinant enzyme decay rate) [Roberts 2005]; analysis (the enzyme is used as a reporter system tool for analysis of promoter and gene expression activity, overview) [Waidmann 2011]; molecular biology (the enzyme is used as a reporter system tool for analysis of promoter and gene expression activity, overview) [Waidmann 2011]; agriculture (engineering of broad-host-range Erwinia amylovora virus Y2 to enhance its killing activity and for use as a luciferase reporter phage. The reporter phage Y2::luxAB transduces bacterial luciferase into host cells and induces synthesis of large amounts of a LuxAB luciferase fusion. After the addition of aldehyde substrate, bioluminescence can be monitored, and enables rapid and specific detection of low numbers of viable bacteria) [Born 2017]
Names used in Vibrio harveyi: bacterial luciferase [Szittner 2003, Low 2002, Inlow 2002, Lei 2004, Lin 2004, Szpilewska 2003, Roberts 2005, Campbell 2009a, Campbell 2009b, Campbell 2009c, Waidmann 2011, Campbell 2010]; luciferase [Lin 2002, Jeffers 2003, Lin 2004, Li 2006, Li 2005a, Li 2005b, Huang 2005, Tu 2008, Campbell 2010, Close 2010, Melkina 2013, Ke 2011, Kim 2013]; Vibrio harveyi luciferase [Li 2006, Li 2005a, Li 2005b, Huang 2005]; 4a-hydroperoxy-4a,5-dihydroFMN intermediate luciferase [Huang 2005]; HFOOH [Huang 2005]; Lux [Ke 2011, Kim 2013]; LuxAB [Melkina 2014]; LuxAB (monocistronic gene that encodes monomeric bacterial luciferase) [Melkina 2014]; LuxA [Brodl 2017]; LuxB [Brodl 2017]

Protein in Aliivibrio fischeri: formerly Photobacterium fischeri [Angell 1989, Baldwin 1986, Hastings 1978b]; studied in [Viswanathan 1979, Hastings 1978c, Becvar 1978, Friedland 1967, Koga 2005, Tu 2008, Yamasaki 2009, Yamasaki 2011, Kawanami 2012, Yamasaki 2013, Zhang 2012, Tehrani 2014, Melkina 2013, Brodl 2017, Deryabin 2014]; marine bacterium [Zavilgelsky 2002]; genes lux A and luxB, of the luxCDABE operon, encoding the alpha and beta subunits of the luciferase [Waidmann 2011]; luxA (P19907), luxB (P19908) (P19907 i.e. subunit LuxA, P19908 i.e. subunit LuxB) [Melkina 2014]
Natural substrates and products in Aliivibrio fischeri: decanal + FMNH + O2 => decanoic acid + FMN + H2O + light [Angell 1989, Baldwin 1986, Viswanathan 1979, Hastings 1978b, Hastings 1978c, Becvar 1978, Friedland 1967]; RCHO + FMNH2 + O2 => RCOOH + FMN + H2O + hn (3-step process via H2O2 as intermediate; product: generation of blue-green light of wavelength 490 nm) [Zavilgelsky 2002]; beetle luciferin + FMNH2 + O2 => ? [Koga 2005]; n-caprinaldehyde + FMNH2 + O2 => n-caprinoate + FMN + H2O + hv [Koga 2005]; RCHO + FMNH2 + O2 -> RCOOH + FMN + H2O + hnu (reduced FMN, i.e. FMNH2, generated by several species of flavin reductases, is utilized along with a long-chain aliphatic aldehyde and molecular oxygen by luciferase as substrates for the bioluminescence reaction, direct transfer of reduced flavin cofactor and reduced flavin product of reductase to luciferase, NADPH-specific FMN reductase and luciferase form a complex in vivo, reduction of reductase-bound FMN cofactor by NADPH is reversible, allowing the cellular contents of NADP+ and NADPH as a factor for the regulation of the production of FMNH2 by FRPVh for luciferase bioluminescence, overview) [Tu 2008]; an aldehyde + FMNH2 + O2 -> a carboxylate + FMN + H2O + hnu [Waidmann 2011]; RCHO + FMNH2 + O2 -> RCOOH + FMN + H2O + hv [Yamasaki 2011, Yamasaki 2013]
Substrates and products in Aliivibrio fischeri: dodecanal + FMNH + O2 => dodecanoic acid + FMN + H2O + light [Angell 1989, Baldwin 1986, Viswanathan 1979, Hastings 1978b, Hastings 1978c, Becvar 1978, Friedland 1967]; octanal + FMNH + O2 => octanoic acid + FMN + H2O + light [Angell 1989, Baldwin 1986, Viswanathan 1979, Hastings 1978b, Hastings 1978c, Becvar 1978, Friedland 1967]; aldehydes of chain-length 8 or more required [Hastings 1978b]; FMNH + O2 -> FMN + H2O2 [Hastings 1978c]; n-decanal + FMNH2 + O2 => n-decanoate + FMN + H2O + hn (3-step process via H2O2 as intermediate; product: generation of blue-green light of wavelength 490 nm) [Zavilgelsky 2002]; RCHO + FMNH2 + O2 -> RCOOH + FMN + H2O + hnu [Tu 2008, Kawanami 2012]; dodecyl aldehyde + FMNH + O2 -> ? [Yamasaki 2009]; electrochemical luminescence system using bacterial luciferase, in which one of the substrates, FMNH2, is regenerated by the electrochemical reduction of FMN at a Pt-mesh electrode [Yamasaki 2009]; dodecanal + FMNH2 + O2 -> dodecanoic acid + FMN + H2O + hv [Yamasaki 2011, Yamasaki 2013]; decanal + FMNH2 + O2 -> decanoic acid + FMN + H2O + hv [Zhang 2012]; decanal + FMNH2 + O2 -> decanoic acid + FMN + H2O + hnu [Tehrani 2014]; decanal + FMNH2 + O2 -> decanoic acid + FMN + H2O + hv (product: light emission at 490 nm) [Melkina 2013]; (E)-dec-2-enal + FMNH2 + O2 -> (E)-dec-2-enoate + FMN + H2O + hn [Brodl 2017]; (E)-dodec-2-enal + FMNH2 + O2 -> (E)-dodec-2-enoate + FMN + H2O + hn [Brodl 2017]; (E)-oct-2-enal + FMNH2 + O2 -> (2E)-oct-2-enoate + FMN + H2O + hn [Brodl 2017]; (E)-tetradec-2-enal + FMNH2 + O2 -> (E)-tetradec-2-enoate + FMN + H2O + hn [Brodl 2017]; decanal + FMNH2 + O2 -> decanoate + FMN + H2O + hn [Brodl 2017]; dodecanal + FMNH2 + O2 -> dodecanoate + FMN + H2O + hn [Brodl 2017]; enzyme accepts unsaturated aldehydes as substrates but light emission drops drastically compared to saturated aldehydes. The onset and the decay rate of bioluminescence are much slower, when using unsaturated substrates. As a result the duration of the light emission is doubled [Brodl 2017]; tetradecanal + FMNH2 + O2 -> tetradecanoate + FMN + H2O + hn [Brodl 2017]
Cofactors in Aliivibrio fischeri: FMNH2 (specific for, low activity with other flavins or flavin analogs) [Hastings 1978c]; FMNH2 [Zavilgelsky 2002, Koga 2005, Waidmann 2011]; FMNH2 (reduced FMN, i.e. FMNH2, generated by several species of flavin reductases, is utilized along with a long-chain aliphatic aldehyde and molecular oxygen by luciferase as substrates for the bioluminescence reaction, direct transfer of reduced flavin cofactor and reduced flavin product of reductase to luciferase, overview) [Tu 2008]; FMN (the luminescence reaction is initiated by the reduction of FMN) [Yamasaki 2009]
Activators (+) in Aliivibrio fischeri: the enzyme shows enhanced affinity for chaperone DnaK [Zavilgelsky 2002]; methanol (bacterial luciferase luminescence intensity slightly increases during the initial stage of the methanol injection) [Yamasaki 2009]
Inhibitors (-) in Aliivibrio fischeri: 2,3-Dichloro-(6-phenylphenoxy)ethylamine [Hastings 1978b]; 2-diethylaminoethyl-2,2-diphenylvalerate [Hastings 1978b]; 8-Anilino-1-naphthalenesulfonate [Hastings 1978b, Hastings 1978c]; amino group reagents [Hastings 1978b]; imidazole reagents [Hastings 1978b]; sulfhydryl reagents [Hastings 1978b]; ethoxyformic anhydride [Hastings 1978c]; dodecanamide (inhibits bacterial luciferase luminescence reaction. By injecting the dodecaneamide into the bacterial luciferase system, the luminescence intensity decreases to about half of the initial intensity) [Yamasaki 2009]; methanol (bacterial luciferase luminescence intensity decreases to the steady state depending on the methanol concentration) [Yamasaki 2009]; 1-Decanol [Yamasaki 2011]; 1-Dodecanol [Yamasaki 2011]; 1-Heptanol [Yamasaki 2011]; 1-nonanol [Yamasaki 2011]; 1-Octanol [Yamasaki 2011]; 1-undecanol [Yamasaki 2011]; 1-hexanol does not inhibit the enzyme luminescence [Yamasaki 2011]; Dodecanol [Kawanami 2012]; 1-aminodecanal [Yamasaki 2013]; 1-aminododecanal [Yamasaki 2013]; Decanoic acid [Yamasaki 2013]; dodecanoic acid [Yamasaki 2013]
kcat in Aliivibrio fischeri: slow turnover rate [Hastings 1978c]
Localisation in Aliivibrio fischeri: membrane [Angell 1989]; soluble [Hastings 1978c]
pH optimum in Aliivibrio fischeri: 7 (assay at) [Zavilgelsky 2002, Koga 2005]
Temperature optimum in Aliivibrio fischeri: 25 °C [Zavilgelsky 2002]
pH stability in Aliivibrio fischeri: 6-8.5 [Hastings 1978b]
Thermal stability in Aliivibrio fischeri: 35 °C (stable below) [Hastings 1978b]; the recombinant enzyme shows unaffected thermal stability after expression in an Escherichia coli clpA-mutant strain lacking chaperone Hsp100, carbonyl cyanide 3-chlorophenylhydrazone highly decreases the thermal stability of the enzyme in vivo to in vitro level, lack of chaperone ClpB decreases the thermal stability of the recombinant enzyme in vivo [Zavilgelsky 2002]; 43.5 °C (inactivation, temperature-labile enzyme) [Zavilgelsky 2002]; 46 °C (the enzyme is inactivated in 5 min at 46°C) [Melkina 2013]
Stability in Aliivibrio fischeri: citrate stabilizes against inactivation by proteases, heat, urea [Hastings 1978b]; diphosphate stabilizes against inactivation by proteases, heat, urea [Hastings 1978b]; inactivation by lyophilization [Hastings 1978b]; labile to proteases [Hastings 1978b]; no inactivation by repeated freezing/thawing [Hastings 1978b]; phosphate stabilizes against inactivation by proteases, heat, urea [Hastings 1978b, Hastings 1978c]; sulfate stabilizes against inactivation by proteases, heat, urea [Hastings 1978b, Hastings 1978c]; longchain alkylresorcinol homologues exhibit a protective effect at micromolar concentrations only, while their millimolar concentrations increase the sensitivity of the model proteins to thermal treatment [Deryabin 2014]
Cloning in Aliivibrio fischeri: expression in different Escherichia coli strains, which are wild-type, or deficient in gene clpA, clpB, and clpX encoding Hsp chaperones, respectively [Zavilgelsky 2002]; genes luxA and luxB, expression under the control of a consensus-type promoter, lacUV5, in Escherichia coli, activity declines abruptly upon entry into the stationary growth phase, while the levels of luciferase proteins remian constant, the phenomenon, termed ADLA, i.e. abrupt decline of luciferase activity, is caused by a decrease in the availability of flavin mononucleotide [Koga 2005]; luxCDABE operon, genetic organization, overview [Waidmann 2011]; expressed in Pseudomonas putida mt-2 [Zhang 2012]; expressed in NIH-3T3 cells [Tehrani 2014]
Purification in Aliivibrio fischeri: affinity methods [Baldwin 1986]; recombinant enzyme from Escherichia coli [Zavilgelsky 2002]
Renaturation in Aliivibrio fischeri: quick refolding within several min at room temperature or 25°C of thermoinactivated enzyme requires ATP and the DnaK-DnaJ-GrpE-system encoding the Hsp70 chaperone but is independent of chaperone ClpA, 80% activity after reactivation, refolding depends on the Escherichia coli strain used for recombinant expression of the luciferase, overview [Zavilgelsky 2002]; heterodimeric bacterial luciferase thermally inactivated in the presence of ATPindependent trigger factor is able to refold. In the presence of the DnaKJE chaperone system thermally inactivated heterodimeric bacterial luciferase also refolds [Melkina 2014]; the functional activity of heat-inactivated enzyme is restored by micromolar concentrations of shortchain alkylresorcinols, while longchain homologues inhibit refolding over a wide concentration range. The preincubation of bacterial cells with longchain alkylresorcinols leads to the dose-dependent stimulation of heat shock protein synthesis [Deryabin 2014]
Application in Aliivibrio fischeri: analysis (the enzyme is used as a reporter system tool for analysis of promoter and gene expression activity, overview) [Waidmann 2011]; molecular biology (the enzyme is used as a reporter system tool for analysis of promoter and gene expression activity, overview) [Waidmann 2011]; biotechnology (the enzyme and cyanine fluorescent protein are useful dual reporters for the quantitative analysis of the effects of n-dodecyltrimethylammonium bromide on whole cells and intracellular proteins of Pseudomonas putida) [Zhang 2012]
Names used in Aliivibrio fischeri: bacterial luciferase [Zavilgelsky 2002, Koga 2005, Yamasaki 2009, Waidmann 2011]; LuxA [Koga 2005, Tehrani 2014, Brodl 2017]; LuxB [Koga 2005, Tehrani 2014, Brodl 2017]; luciferase [Tu 2008, Yamasaki 2011, Kawanami 2012, Yamasaki 2013, Zhang 2012, Tehrani 2014, Melkina 2013]; Lux [Zhang 2012]

References:
[Curry 1990] Curry, S.; Lieb, W.R.; Franks, N.P. Effects of general anesthetics on the bacterial luciferase enzyme from Vibrio harveyi: an anesthetic target site with differential sensitivity (1990), Biochemistry, 29, 4641-4652.
[Angell 1989] Angell, P.; Langley, D.; Chamberlain, A.H.L. Localization of luciferase in luminous marine bacteria by gold immunocytochemical labelling (1989), FEMS Microbiol. Lett., 65, 177-182.
[Kirchner 1989] Kirchner, G.; Roberts, J.L.; Gustafson, G.D.; Ingolia, T.D. Active bacterial luciferase from a fused gene: expression of a Vibrio harveyi luxAB translational fusion in bacteria, yeast and plant cells (1989), Gene, 81, 349-354.
[Peabody 1989] Peabody, D.S.; Andrews, C.L.; Escudero, K.W.; Devine, J.H.; Baldwin, T.O.; Bear, D.G. A plasmid vector and quantitative techniques for the study of transcription termination in Escherichia coli using bacterial luciferase (1989), Gene, 75, 289-296.
[Karp 1989] Karp, M. Expression of bacterial luciferase genes from Vibrio harveyi in Bacillus subtilis and in Escherichia coli (1989), Biochim. Biophys. Acta, 1007, 84-90.
[Baldwin 1986] Baldwin, T.O.; Holzman, T.F.; Holzman, R.B.; Riddle, V.A. Purification of bacterial luciferase by affinity methods (1986), Methods Enzymol., 133, 98-108.
[Koncz 1987] Koncz, C.; Olsson, O.; Langridge, W.H.R.; Schell, J.; Szalay, A.A. Expression and assembly of functional bacteria luciferase in plants (1987), Proc. Natl. Acad. Sci. USA, 84, 131-135.
[Gupta 1985] Gupta, S.C.; O'Brien, D.; Hastings, J.W. Expression of the cloned subunits of bacterial luciferase from separate replicons (1985), Biochem. Biophys. Res. Commun., 127, 1007-1011.
[Fried 1984] Fried, A.; Tu, S.C. Affinity labeling of the aldehyde site of bacterial luciferase (1984), J. Biol. Chem., 259, 10754-10759.
[Baldwin 1984] Baldwin, T.O.; Berends, T.; Bunch, T.A.; Holzman, T.F.; Rausch, S.K.; Shamansky, L.; Treat, M.L.; Ziegler, M.M. Cloning of the luciferase structural genes from Vibrio harveyi and expression of bioluminescence in Escherichia coli (1984), Biochemistry, 23, 3663-3667.
[Wienhausen 1982] Wienhausen, G.K.; Kricka, L.J.; Hinkley, J.E.; DeLuca, M. Properties of bacterial luciferase/NADH:FMN oxidoreductase and firefly luciferase immobilized onto sepharose (1982), Appl. Biochem. Biotechnol., 7, 463-473.
[Viswanathan 1979] Viswanathan, T.S.; Campling, M.R.; Cushley, R.J. Interactions of long-chain aldehydes with luciferase. A carbon-13 nuclear magnetic resonance study (1979), Biochemistry, 18, 2504-2508.
[Baumstark 1979] Baumstark, A.L.; Cline, T.W.; Hastings, J.W. Reversible steps in the reaction of aldehydes with bacterial luciferase intermediates (1979), Arch. Biochem. Biophys., 193, 449-455.
[Hastings 1978b] Hastings, J.W.; Baldwin, T.O.; Nicoli, M.Z. Bacterial luciferase: Assay, purification, and properties (1978), Methods Enzymol., 57, 135-152.
[Tu 1978a] Tu, S.C. Preparation of the subunits of bacterial luciferase (1978), Methods Enzymol., 57, 171-174.
[Meighen.E.A. 1978] Meighen.E.A. Preparation of luciferases containing chemically modified subunits (1978), Methods Enzymol., 57, 174-181.
[Hastings 1978c] Hastings, J.W. Bacterial bioluminescence light emission in the mixed function oxidation of reduced flavin and fatty aldehyde (1978), CRC Crit. Rev. Biochem., 5, 163-184.
[Becvar 1978] Becvar, J.E.; Tu, S.C.; Hastings, J.W. Activity and stability of the luciferase-flavin intermediate (1978), Biochemistry, 17, 1807-1812.
[Friedland 1967] Friedland, J.; Hastings, J.W. The reversibility of the denaturation of bacterial luciferase (1967), Biochemistry, 6, 2893-2900.
[Noland 1999] Noland, B.W.; Lawrence, J.D.; Baldwin, T.O. Folding, stability, and physical properties of the alpha subunit of bacterial luciferase (1999), Biochemistry, 38, 16136-16145.
[Choi 1995] Choi, H.; Tang, C.K.; Tu, S.C. Catalytically active forms of the individueal subunits of Vibrio harveyi luciferase and their kinetic properties (1995), J. Biol. Chem., 270, 16813-16819.
[Shanker 1996] Shanker, R.; Atkins, W.M. Luciferase-dependent, cytochrome P-450-catalyzed dehalogenation in genetically engeneered Pseudomonas (1996), Biotechnol. Prog., 12, 474-479.
[Sinclair 1993] Sinclair, J.F.; Waddle, J.J.; Waddill, E.F.; Baldwin, T.O. Purified native subunits of bacterial luciferase are active in the bioluminescence reaction but fail to assemble into the alphabeta structure (1993), Biochemistry, 32, 5036-5044.
[Sparks 2001] Sparks, J.M.; Baldwin, T.O. Functional implications of the unstructered loop in the (beta/alpha)8 barrel structure of the bacterial luciferase alpha subunit (2001), Biochemistry, 40, 15436-15443.
[Fisher 1996] Fisher, A.J.; Thompson, T.P.; Baldwin, T.O.; Rayment, I. The 1.5-A resolution crystal structure of bacterial luciferase in low salt conditions (1996), J. Biol. Chem., 271, 21956-29168.
[Szittner 2003] Szittner, R.; Jansen, G.; Thomas, D.Y.; Meighen, E. Bright stable luminescent yeast using bacterial luciferase as a sensor (2003), Biochem. Biophys. Res. Commun., 309, 66-70.
[Low 2002] Low, J.C.; Tu, S.C. Functional roles of conserved residues in the unstructured loop of Vibrio harveyi bacterial luciferase (2002), Biochemistry, 41, 1724-1731.
[Inlow 2002] Inlow, J.K.; Baldwin, T.O. Mutational analysis of the subunit interface of Vibrio harveyi bacterial luciferase (2002), Biochemistry, 41, 3906-3915.
[Lin 2002] Lin, L.Y.C.; Sulea, T.; Szittner, R.; Kor, C.; Purisima, E.O.; Meighen, E.A. Implications of the reactive thiol and the proximal non-proline cis-peptide bond in the structure and function of Vibrio harveyi luciferase (2002), Biochemistry, 41, 9938-9945.
[Jeffers 2003] Jeffers, C.E.; Nichols, J.C.; Tu, S.C. Complex formation between Vibrio harveyi luciferase and monomeric NADPH:FMN oxidoreductase (2003), Biochemistry, 42, 529-534.
[Lei 2004] Lei, B.; Ding, Q.; Tu, S.C. Identity of the emitter in the bacterial luciferase luminescence reaction: binding and fluorescence quantum yield studies of 5-decyl-4a-hydroxy-4a,5-dihydroriboflavin-5'-phosphate as a model (2004), Biochemistry, 43, 15975-15982.
[Lin 2004] Lin, L.Y.C.; Szittner, R.; Friedman, R.; Meighen, E.A. Changes in the kinetics and emission spectrum on mutation of the chromophore-binding platform in Vibrio harveyi luciferase (2004), Biochemistry, 43, 3183-3194.
[Zavilgelsky 2002] Zavilgelsky, G.B.; Kotova, V.Y.; Mazhul, M.M.; Manukhov, I.V. Role of Hsp70 (DnaK-DnaJ-GrpE) and Hsp100 (ClpA and ClpB) chaperones in refolding and increased thermal stability of bacterial luciferases in Escherichia coli cells (2002), Biochemistry (Moscow), 67, 986-992.
[Szpilewska 2003] Szpilewska, H.; Czyz, A.; Wegrzyn, G. Experimental evidence for the physiological role of bacterial luciferase in the protection of cells against oxidative stress (2003), Curr. Microbiol., 47, 379-382.
[Roberts 2005] Roberts, E.A.; Clark, A.; Friedman, R.L. Bacterial luciferase is naturally destabilized in Mycobacterium tuberculosis and can be used to monitor changes in gene expression (2005), FEMS Microbiol. Lett., 243, 243-249.
[Li 2006] Li, X.; Tu, S.C. Activity coupling of Vibrio harveyi luciferase and flavin reductase (FRP): oxygen as a probe (2006), Arch. Biochem. Biophys., 454, 26-31.
[Li 2005a] Li, C.H.; Tu, S.C. Active site hydrophobicity is critical to the bioluminescence activity of Vibrio harveyi luciferase (2005), Biochemistry, 44, 12970-12977.
[Li 2005b] Li, C.H.; Tu, S.C. Probing the functionalities of alphaGlu328 and alphaAla74 of Vibrio harveyi luciferase by site-directed mutagenesis and chemical rescue (2005), Biochemistry, 44, 13866-13873.
[Koga 2005] Koga, K.; Harada, T.; Shimizu, H.; Tanaka, K. Bacterial luciferase activity and the intracellular redox pool in Escherichia coli (2005), Mol. Genet. Genomics, 274, 180-188.
[Huang 2005] Huang, S.; Tu, S. Effects of iodide on the fluorescence and activity of the hydroperoxyflavin intermediate of Vibrio harveyi luciferase (2005), Photochem. Photobiol., 81, 425-430.
[Tu 2008] Tu, S.C. Activity coupling and complex formation between bacterial luciferase and flavin reductases (2008), Photochem. Photobiol. Sci., 7, 183-188.
[Campbell 2009a] Campbell, Z.T.; Baldwin, T.O. Fre Is the Major Flavin Reductase Supporting Bioluminescence from Vibrio harveyi Luciferase in Escherichia coli (2009), J. Biol. Chem., 284, 8322-8328.
[Campbell 2009b] Campbell, Z.T.; Weichsel, A.; Montfort, W.R.; Baldwin, T.O. Crystal structure of the bacterial luciferase/flavin complex provides insight into the function of the beta subunit (2009), Biochemistry, 48, 6085-6094.
[Yamasaki 2009] Yamasaki, S.; Nakashima, S.; Yamada, S.; Takehara, K. Steady-state bioluminescence of bacterial luciferase using electrochemical regeneration of flavin substrate and its application to inhibitory analysis (2009), Bioelectrochemistry, 75, 67-70.
[Campbell 2009c] Campbell, Z.T.; Baldwin, T.O. Two lysine residues in the bacterial luciferase mobile loop stabilize reaction intermediates (2009), J. Biol. Chem., 284, 32827-32834.
[Waidmann 2011] Waidmann, M.; Bleichrodt, F.; Laslo, T.; Riedel, C. Bacterial luciferase reporters: the swiss army knife of molecular biology (2011), Bioeng. Bugs, 2, 8-16.
[Campbell 2010] Campbell, Z.T.; Baldwin, T.O.; Miyashita, O. Analysis of the bacterial luciferase mobile loop by replica-exchange molecular dynamics (2010), Biophys. J., 99, 4012-4019.
[Close 2010] Close, D.M.; Patterson, S.S.; Ripp, S.; Baek, S.J.; Sanseverino, J.; Sayler, G.S. Autonomous bioluminescent expression of the bacterial luciferase gene cassette (lux) in a mammalian cell line (2010), PLoS ONE, 5, e12441.
[Yamasaki 2011] Yamasaki, S.; Yamada, S.; Takehara, K. Inhibition of electrochemically controlled bioluminescence of bacterial luciferase by n-alkyl alcohols (2011), Anal. Sci., 27, 357.
[Kawanami 2012] Kawanami, Y.; Yamasaki, S.; Yamada, S.; Takehara, K. Immobilization of bacterial luciferase into poly(N-isopropylacrylamide) film for electrochemical control of a bioluminescence reaction (2012), Anal. Sci., 28, 1013-1015.
[Yamasaki 2013] Yamasaki, S.; Yamada, S.; Takehara, K. Bioluminescence inhibition of bacterial luciferase by aliphatic alcohol, amine and carboxylic acid: inhibition potency and mechanism (2013), Anal. Sci., 29, 41-46.
[Zhang 2012] Zhang, C.; Su, F.Y.; Zhang, J.F.; Yan, S.T.; Xing, X.H. Luciferase and fluorescent protein as dual reporters analyzing the effect of n-dodecyltrimethylammonium bromide on the physiology of Pseudomonas putida (2012), Appl. Microbiol. Biotechnol., 93, 393-400.
[Tehrani 2014] Tehrani, G.A.; Mirzaahmadi, S.; Bandehpour, M.; Kazemi, B. Coexpression of luxA and luxB genes of Vibrio fischeri in NIH3T3 mammalian cells and evaluation of its bioluminescence activities (2014), Luminescence, 29, 13-19.
[Melkina 2013] Melkina, O.; Goryanin, I.; Manukhov, I.; Zavilgelskii, G. Trigger factor-dependent refolding of bacterial luciferases in Escherichia coli: Kinetics, efficiency, and effect of bichaperone system (2013), Mol. Biol., 47, 435-439.
[Ke 2011] Ke, D.; Tu, S.C. Activities, kinetics and emission spectra of bacterial luciferase-fluorescent protein fusion enzymes (2011), Photochem. Photobiol., 87, 1346-1353.
[Kim 2013] Kim, T.; Spiegel, D. Serendipitous discovery of two highly selective inhibitors of bacterial luciferase (2013), Tetrahedron, 69, 7692-7698.
[Born 2017] Born, Y.; Fieseler, L.; Thoeny, V.; Leimer, N.; Duffy, B.; Loessner, M.J. Engineering of bacteriophages Y2-dpoL1-C and Y2-luxAB for efficient control and rapid detection of the fire blight pathogen, Erwinia amylovora (2017), Appl. Environ. Microbiol., 83, e00341 .
[Melkina 2014] Melkina, O.E.; Goryanin, I.I.; Manukhov, I.V.; Baranova, A.V.; Kolb, V.A.; Svetlov, M.S.; Zavilgelsky, G.B. Trigger factor assists the refolding of heterodimeric but not monomeric luciferases (2014), Biochemistry (Moscow), 79, 62-68 .
[Brodl 2017] Brodl, E.; Ivkovic, J.; Tabib, C.R.; Breinbauer, R.; Macheroux, P. Synthesis of alpha,beta-unsaturated aldehydes as potential substrates for bacterial luciferases (2017), Bioorg. Med. Chem., 25, 1487-1495 .
[Jiang 2016] Jiang, T.; Wang, W.; Wu, X.; Wu, W.; Bai, H.; Ma, Z.; Shen, Y.; Yang, K.; Li, M. Discovery of new substrates for LuxAB bacterial bioluminescence (2016), Chem. Biol. Drug Des., 88, 197-208 .
[Deryabin 2014] Deryabin, D.; Gryazeva, I.; Davydova, O.; El-Registan, G. Effect of alkylresorcinols on thermal denaturation and refolding of bacterial luciferase and synthesis of heat shock proteins revealed in the luminescent molecular and cellular test systems (2014), Mikrobiologiia, 83, 640-652 .
[Nemtseva 2021] Nemtseva, E.V.; Gulnov, D.V.; Gerasimova, M.A.; Sukovatyi, L.A.; Burakova, L.P.; Karuzina, N.E.; Melnik, B.S.; Kratasyuk, V.A. Bacterial luciferases from Vibrio harveyi and Photobacterium leiognathi demonstrate different conformational stability as detected by time-resolved fluorescence spectroscopy (2021), Int. J. Mol. Sci., 22, 14994 .